MNXR172891: tryptophan 2,3-dioxygenase

Reaction: Tryptophan 2,3-dioxygenase + Fe(2+) + heme b + 5-fluorotryptophan = Enzyme-ferrous Fe(II) heme-Fluorotryptophan complex
Not balanced or not checked.
Compounds:
- Tryptophan 2,3-dioxygenase (MNXM1100216; sabiorkM:31159)
- Fe(2+) (MNXM1370983; chebi:29033), Fe, charge 2, SMILES [Fe+2]
- heme b (MNXM249; chebi:60344), C34H30FeN4O4, charge -2, SMILES C=CC1=C(C)C2=CC3=C(C=C)C(C)=C4C=C5C(C)=C(CCC(=O)[O-])C6=[N+]5[Fe-2]5(N7C(=CC1=[N+]25)C(C)=C(CCC(=O)[O-])C7=C6)N43
- 5-fluorotryptophan (MNXM48359; chebi:77837), C11H11FN2O2, charge 0, SMILES NC(CC1=CNC2=C1C=C(F)C=C2)C(=O)O
- Enzyme-ferrous Fe(II) heme-Fluorotryptophan complex (MNXM1100219; sabiorkM:31162)
EC numbers: 1.13.11.11 (tryptophan 2,3-dioxygenase)

The same reaction in each source database:
- SABIO-RK 15117: Fe2+ + Heme + 5-Fluorotryptophan + Tryptophan 2,3-dioxygenase = Enzyme-ferrous Fe(II) heme-Fluorotryptophan complex
